A drug

Properties
  Formula: C24H31FO6
  Exact mass: 434.2105
  Mol weight: 434.50

Efficacy
  Anti-inflammatory, Immunosuppressant, Glucocorticoid receptor agonist

Targets
  NR3C1 (GR)

Pathways of the targets
  Neuroactive ligand-receptor interaction (hsa04080)

Class
  Anti-inflammatory
  DG01955  Corticosteroid
  DG02068  Glucocorticoid

Name of this drug: Paramethasone acetate (JAN/USAN)
KEGG drug D01229
Also called: Haldrone (TN)

Classification
  Anatomical Therapeutic Chemical (ATC) classification > H SYSTEMIC HORMONAL PREPARATIONS, EXCL. SEX HORMONES AND INSULINS > H02 CORTICOSTEROIDS FOR SYSTEMIC USE > H02A CORTICOSTEROIDS FOR SYSTEMIC USE, PLAIN > H02AB Glucocorticoids > H02AB05 Paramethasone
  Drug groups > Anti-inflammatory > DG01955  Corticosteroid > DG02068  Glucocorticoid > DG00508  Paramethasone
  Target-based classification of drugs > Nuclear receptors > Estrogen like receptors > 3-Ketosteroid receptor > NR3C1 (GR)

Comment
  fluorinated steroid
  Same as: C12656
  ATC code: H02AB05
  Chemical structure group: DG00508

Cross-references
  CAS: 1597-82-6
  PubChem: 7848292
  ChEBI: 31963
  LigandBox: D01229
  J-GLOBAL: J7.525F
